MNXR148241: D-apiitol:NAD+ 1-oxidoreductase

Reaction: NADH + H(+) + aldehydo-D-apiose = D-apiitol + NAD(+)
Mass and charge balanced.
Compounds:
- NADH (MNXM10; chebi:57945), C21H27N7O14P2, charge -2, SMILES NC(=O)C1=CN([C@@H]2O[C@H](COP(=O)([O-])OP(=O)([O-])OC[C@H]3O[C@@H](N4C=NC5=C4N=CN=C5N)[C@H](O)[C@@H]3O)[C@@H](O)[C@H]2O)C=CC1
- H(+) (MNXM1; mnx:PROTON), H, charge 1, SMILES [H+]
- aldehydo-D-apiose (MNXM734756; chebi:16689), C5H10O5, charge 0, SMILES O=C[C@H](O)C(O)(CO)CO
- D-apiitol (MNXM735362; chebi:17702), C5H12O5, charge 0, SMILES OC[C@H](O)C(O)(CO)CO
- NAD(+) (MNXM8; chebi:57540), C21H26N7O14P2, charge -1, SMILES NC(=O)C1=CC=C[N+]([C@@H]2O[C@H](COP(=O)([O-])OP(=O)([O-])OC[C@H]3O[C@@H](N4C=NC5=C4N=CN=C5N)[C@H](O)[C@@H]3O)[C@@H](O)[C@H]2O)=C1
EC numbers: 1.1.1.114 (apiose 1-reductase)

The same reaction in each source database:
- KEGG R03577 (D-apiitol:NAD+ 1-oxidoreductase): D-Apiitol + NAD+ <=> D-Apiose + NADH + H+
- MetaCyc APIOSE-1-REDUCTASE-RXN: D-apiitol + NAD+ <= D-apiose + NADH + H+
- Rhea 15301: D-apiitol + NAD(+) = aldehydo-D-apiose + NADH + H(+)
- ModelSEED rxn11570 (D-Apiitol:NAD+ 1-oxidoreductase; R03577): NAD + D-Apiitol = NADH + H+ + D-Apiose
- ModelSEED rxn19171 (D-apiitol reductase; APIOSE-1-REDUCTASE-RXN.c; D-apiitol:NAD+ 1-oxidoreductase; D-apiose reductase; apiose 1-reductase): NAD + D-Apiitol = NADH + H+ + D-APIOSE
